Curated chemical-gene interactions, Comparative Toxicogenomics Database
Organism: Danio rerio

The compound results in increased expression of mRNA:
- ahr2, ahrra, ahrrb, cyp1a, cyp1b1, cyp1c1, gstp1.2, gstp1.1, sod1 (PMID 27576004)
- vegfaa (PMID 29221954)

The compound results in decreased expression of mRNA:
- gclc, nfe2l2a (PMID 27576004)
- sox9b (PMID 29221954)

The compound results in decreased expression of protein:
- ctnnb1 (PMID 29221954)

The compound results in increased expression of protein:
- cyp1a (PMID 27576004)

The compound affects the expression of mRNA:
- sod2 (PMID 27576004)

Interactions in context:
- AHR2 results in increased susceptibility to the compound (PMID 27576004)
- CYP1A results in decreased susceptibility to the compound (PMID 27576004)
- CYP1B1 results in decreased susceptibility to the compound (PMID 27576004)
- [Chir 99021 results in increased susceptibility to the compound] which results in increased expression of KDRL mRNA (PMID 29221954)
- Chir 99021 inhibits the reaction [the compound results in decreased expression of SOX9B mRNA] (PMID 29221954)
- [Chir 99021 results in increased susceptibility to the compound] which results in increased expression of TEK mRNA (PMID 29221954)
- Chir 99021 promotes the reaction [the compound results in increased expression of VEGFAA mRNA] (PMID 29221954)

Effects on cell and tissue processes:
- AHR2 promotes the reaction [the compound results in decreased hatching], in Embryo, Nonmammalian (PMID 27576004)
- CYP1A inhibits the reaction [the compound results in decreased hatching], in Embryo, Nonmammalian (PMID 27576004)
- the compound results in decreased hatching, in Embryo, Nonmammalian (PMID 27576004)
- the compound results in increased negative regulation of canonical Wnt signaling pathway, in Embryo, Nonmammalian, Brain (PMID 29221954)
- the compound results in increased negative regulation of heart looping, in Embryo, Nonmammalian, Heart (PMID 29221954)
- the compound results in increased negative regulation of vasculature development, in Embryo, Nonmammalian, Brain (PMID 29221954)
- the compound results in increased positive regulation of apoptotic process, in Head (PMID 29221954)
- the compound results in increased xenobiotic transport, in Head (PMID 29221954)
- the compound results in increased xenobiotic transport, in Yolk Sac (PMID 29221954)
- the compound results in increased xenobiotic transport, in Torso (PMID 29221954)
- [the compound results in increased xenobiotic transport] which results in increased uptake of Polycyclic Aromatic Hydrocarbons, in Head (PMID 29221954)
- [the compound results in increased xenobiotic transport] which results in increased uptake of Polycyclic Aromatic Hydrocarbons, in Yolk Sac (PMID 29221954)
- [the compound results in increased xenobiotic transport] which results in increased uptake of Polycyclic Aromatic Hydrocarbons, in Torso (PMID 29221954)

Compound: Tobacco Smoke Pollution (MeSH D014028)
